CYP4B1 (cytochrome P450, family 4, subfamily B, polypeptide 1)
Signalling relations curated in SPIKE. Organism: Homo sapiens.

- Interacts with: DFFA (Y2H) [PMID 17145710, 17353931]